Cell fate during perturbed mitosis influenced by CEP55 expression
Mitotic slippage: an old tale with a new twist. Debottam Sinha, et al. Cell Cycle. 2019;18(1):7-15. PMC6343733, F1

Cell fate during perturbed mitosis influenced by CEP55 expression. When cancer cells (heterogeneous cell population) are exposed to anti-mitotic chemotherapy drugs, they undergo arrest in mitosis due to chronic activation of the Spindle Assembly Checkpoint (SAC). Cell fate is determined by two competing networks, one that allows exit of mitotically arrested cells and the other that activates cell death. Higher CEP55 expression facilitates exit from mitotic arrest (mitotic slippage) resulting in polyploidy and resistance to anti-mitotic drug-induced death. However, when CEP55 levels are reduced by MEK1/2 inhibition followed by treatment with anti-mitotic drugs (PLK1 inhibition) cells initiate premature entry into mitosis and activate the cell death pathway.

Possible Homo sapiens genes, matched automatically to the figure's text: TARS1, MAP2K1, DGCR2, ABCB6, PDXP, CEP55, PLK2
